CDK11A (Homo sapiens): relations recorded in Comparative Toxicogenomics Database
Pathway Commons computed the links between genes from records about chemicals. Many just mean that two genes share a chemical or a treatment in the cited papers.

CDK11A is affected by Aroclor 1254 [PMID 16934159]; CGP 52608 [PMID 28238834]; FR900359 [PMID 37730182]; L-ascorbic acid [PMID 16443354]; Licochalcone B [PMID 33647349]; N(alpha)-methyl-L-tryptophan [PMID 31054353]; acrylamide [PMID 32763439]; aflatoxin B1 [PMID 27153756]; all-trans-retinoic acid [PMID 16443354]; cadmium dichloride [PMID 26472689]; cobalt dichloride [PMID 19376846]; coumarin [PMID 35688186]; cyclosporin A [PMID 22147139]; formaldehyde [PMID 27664576]; silicon dioxide [PMID 34973136]; valproic acid [PMID 29154799].
CDK11A is in a complex with RORA.